Automatic matches of the figure's words to Homo sapiens gene names (unchecked): EPO, TIMP1, EPX, IK, DYRK3, HBA1, HBA2, HBB, HBD, HBE1, HBG1, HBG2, HBM, HBQ1, HBZ, CSF2, STAT3, IL6, TFRC, BMP1, BMP2, BMP3, BMP4, BMP5, BMP6, BMP7, BMP8A, BMP8B, BMP10, BMP15, GDF1, GDF2, GDF3, GDF5, GDF6, GDF7, SMAD1, SMAD4, SMAD5, SMAD6, SMAD7, SMAD9, SMAD2, SMAD3, TNF, IL1A, IL1B, MAPK1, MAPK3, MAPK11, MAPK12, MAPK13, MAPK14, MAPK8, MAPK9, MAPK10, CRK, AIMP2, GRAP2, AHSA1, POLDIP2

Caption: Regulatory effect of active components from A. sinensis on hemopoietic system through the immune pathway. Created in BioRender. Li, T. (2026) https://BioRender.com/r8xwjsb (accessed on 24 March 2026). (↑ means increase; ↓ means decrease)
Paper: Research Progress on the Immunomodulatory Effects by Dang Gui (Radix Angelica sinensis) and Its Active Chemical Components. Tong Li, et al. Molecules. 2026 Apr;31(7). PMC13074647, F10
Pathway figure: Regulatory effect of active components from A
